Relations of Homo sapiens SNORD13 in Comparative Toxicogenomics Database, through Pathway Commons

SNORD13 is affected by doxorubicin [PMID 29803840]; hydrogen peroxide [PMID 21179406].